Organism: Homo sapiens
Source: PhosphoSitePlus regulatory sites

Modified sites with a known effect (1):
- S407 phosphorylation: DGLRRAQsTDSLGTS | domain Rabaptin | function: receptor recycling, induced | process: cell motility, induced | protein binding: Rab4 (induced) | note: invasion into Matrigel;  persistent directional migration; EGFR and integrin recycling | PMID 22975325

Protein: RABEP1 (rabaptin, RAB GTPase binding effector protein 1)
Protein type: Vesicle
UniProt: Q15276
